MNXR172568: reaction in the MetaNetX namespace

Reaction: NADH + 2,4-dimethyl-3-pentanone + H(+) = compound 0286204 + NAD(+)
Mass and charge balanced.
Compounds:
- NADH (MNXM10; chebi:57945), C21H27N7O14P2, charge -2, SMILES NC(=O)C1=CN([C@@H]2O[C@H](COP(=O)([O-])OP(=O)([O-])OC[C@H]3O[C@@H](N4C=NC5=C4N=CN=C5N)[C@H](O)[C@@H]3O)[C@@H](O)[C@H]2O)C=CC1
- 2,4-dimethyl-3-pentanone (MNXM116405; chebi:87754), C7H14O, charge 0, SMILES CC(C)C(=O)C(C)C
- H(+) (MNXM1; mnx:PROTON), H, charge 1, SMILES [H+]
- compound 0286204 (MNXM819725; envipathM:650babc9-9d68-4b73-9332-11972ca26f7b/compound/82905583-795d-45f7-9ac8-db93c1e9bfae), C7H16O, charge 0, SMILES CC(C)C(O)C(C)C
- NAD(+) (MNXM8; chebi:57540), C21H26N7O14P2, charge -1, SMILES NC(=O)C1=CC=C[N+]([C@@H]2O[C@H](COP(=O)([O-])OP(=O)([O-])OC[C@H]3O[C@@H](N4C=NC5=C4N=CN=C5N)[C@H](O)[C@@H]3O)[C@@H](O)[C@H]2O)=C1
EC numbers: 1.1.1

The same reaction in each source database:
- SABIO-RK 14737: NADH + H+ + 2,4-Dimethyl-3-pentanone = NAD+ + 2,4-Dimethyl-3-pentanol
